KMT5A: pathway-derived functional interactions
Reactome functional interaction network. Organism: Homo sapiens.

KMT5A acts on [activation, catalysis] TP53.
KMT5A acts on [catalysis] H4C1, PHF8.